Reaction: UDP-glucuronate 5'-epimerase
KEGG reaction R01387

[Equation]
UDP-glucuronate <=> UDP-L-iduronate

[Compounds]
  UDP-glucuronate (C00167, C15H22N2O18P2)
  UDP-L-iduronate (C02330, C15H22N2O18P2)

[Substrate-product pairs]
  UDP-glucuronate / UDP-L-iduronate (RC00509)

[Pathways]
  Biosynthesis of various nucleotide sugars (map00541)
  Metabolic pathways (map01100)

[Enzymes]
  (EC 5.1.3.-)
